iB21_1397: Glutamate Metabolism
Organism: Escherichia coli BL21(DE3)
6 reactions and 10 genes.

reaction | equation | compartment | EC | gene rule | PMID
Glutaminase | L-Glutamine + H2O => L-Glutamate + Ammonium | periplasm | 6.3.5.2, 4.3.3.6, 6.3.5.5, 1.4.7.1, 6.3.5.4, 3.5.1.2, 6.3.4.2, 1.4.1.13, 3.5.1.38 | ansB [B21_02750] | -
Glutamine synthetase | ATP + L-Glutamate + Ammonium => ADP + L-Glutamine + H+ + Phosphate | cytosol | 6.3.1.2 | glnA [B21_03704] or puuA [B21_01285] | -
Glutaminase | L-Glutamine + H2O => L-Glutamate + Ammonium | cytosol | 6.3.5.2, 4.3.3.6, 6.3.5.5, 1.4.7.1, 6.3.5.4, 3.5.1.2, 6.3.4.2, 1.4.1.13, 3.5.1.38 | pabB [B21_01770] or ybaS [B21_00441] or yneH [B21_01492] | -
Glutamate Decarboxylase | L-Glutamate + H+ => 4-Aminobutanoate + CO2 | cytosol | 4.1.1.15 | gadB [B21_01464] | -
Glutamate dehydrogenase (NADP) | L-Glutamate + H2O + NADP+ <=> 2-Oxoglutarate + H+ + NADPH + Ammonium | cytosol | 1.4.1.13, 1.4.1.3, 1.4.1.4 | gdhA [B21_01718] | -
Glutamate synthase (NADPH) | 2-Oxoglutarate + L-Glutamine + H+ + NADPH => 2 L-Glutamate + NADP+ | cytosol | 1.4.1.13 | gltB [B21_03028] and gltD [B21_03029] | -